Curated chemical-gene interactions, Comparative Toxicogenomics Database
Organism: Rattus norvegicus

Effects on cell and tissue processes:
- the compound results in decreased gap junction channel activity, in Liver, Epithelial Cells, Cell Line (PMID 26023933)

Compound: monolaurin (MeSH C020777)
